Reaction: H+ + NADPH + 3,4-Hexanedione <-> NADP+ + Propioin (SABIO-RK)
MetaNetX Reaction: MNXR133648

Caenorhabditis elegans: carbonyl reductase (NADPH) (EC 1.1.1.184), dhrs-4 (G5EGA6). Source: Bioinformatic and biochemical characterization of DCXR and DHRS2/4 from Caenorhabditis elegans (PMID 21300042).
  - NADPH + H+ + 3,4-Hexanedione => NADP+ + Propioin
Cavia porcellus: L-xylulose reductase (EC 1.1.1.10), DCXR (Q920N9). Source: Molecular characterization of mammalian dicarbonyl/L-xylulose reductase and its localization in kidney (PMID 11882650).
  - 3,4-Hexanedione + NADPH => NADP+ + Propioin; tissue liver; recombinant; pH 7, 25 °C; Km(3,4-Hexanedione) 8.1e-05 M, kcat 26 s^-1, kcat/Km(3,4-Hexanedione) 3.21e+05 M^-1 s^-1
  - NADPH + 3,4-Hexanedione => Propioin + NADP+; tissue liver; recombinant; pH 7, 25 °C; kcat 3.5 s^-1, kcat/Km(Propioin) 5.2e+04 M^-1 s^-1, Km(Propioin) 6.7e-05 M
Homo sapiens: With NAD(+) or NADP(+) as acceptor (EC 1.1.1), DHRS2 (Q13268). Source: Hep27, a member of the short-chain dehydrogenase/reductase family, is an NADPH-dependent dicarbonyl reductase expressed in vascular endothelial tissue (PMID 16685466).
  - NADPH + H+ + 3,4-Hexanedione => NADP+ + Propioin; tissue Hep-G2 cell; rate law Michaelis-Menten; recombinant; pH 6.5, 25 °C; kcat/Km(3,4-Hexanedione) 250 M^-1 s^-1, concentration(3,4-Hexanedione) 0 to 0.003 M, concentration(NADPH) 0.0002 M, kcat 0.195 ± 0.03 s^-1, Km(3,4-Hexanedione) 0.0008 ± 0.0003 M
Homo sapiens: L-xylulose reductase (EC 1.1.1.10), DCXR (Q7Z4W1). Source: Molecular characterization of mammalian dicarbonyl/L-xylulose reductase and its localization in kidney (PMID 11882650).
  - 3,4-Hexanedione + NADPH => NADP+ + Propioin; tissue kidney; recombinant; pH 7, 25 °C; Km(3,4-Hexanedione) 1.4e-05 M, kcat 2 s^-1, kcat/Km(3,4-Hexanedione) 1.43e+05 M^-1 s^-1
  - 3,4-Hexanedione + NADPH => Propioin + NADP+; tissue kidney; recombinant; pH 7, 25 °C; kcat/Km(Propioin) 780 M^-1 s^-1, kcat 0.73 s^-1, Km(Propioin) 0.00094 M
Mesocricetus auratus: L-xylulose reductase (EC 1.1.1.10), DCXR (Q91XV4). Source: Molecular characterization of mammalian dicarbonyl/L-xylulose reductase and its localization in kidney (PMID 11882650).
  - 3,4-Hexanedione + NADPH => NADP+ + Propioin; tissue liver; recombinant; pH 7, 25 °C; kcat/Km(3,4-Hexanedione) 6.99e+05 M^-1 s^-1, kcat 58 s^-1, Km(3,4-Hexanedione) 8.3e-05 M
  - NADPH + 3,4-Hexanedione => NADP+ + Propioin; tissue liver; recombinant; pH 7, 25 °C; kcat 2.1 s^-1, kcat/Km(Propioin) 3.8e+04 M^-1 s^-1, Km(Propioin) 5.5e-05 M
Mus musculus: L-xylulose reductase (EC 1.1.1.10), Dcxr (Q91X52). Source: Molecular characterization of mammalian dicarbonyl/L-xylulose reductase and its localization in kidney (PMID 11882650).
  - NADPH + 3,4-Hexanedione => Propioin + NADP+; tissue kidney; recombinant; pH 7, 25 °C; kcat 27 s^-1, kcat/Km(3,4-Hexanedione) 3e+05 M^-1 s^-1, Km(3,4-Hexanedione) 9e-05 M
  - NADPH + 3,4-Hexanedione => NADP+ + Propioin; tissue kidney; recombinant; pH 7, 25 °C; Km(Propioin) 0.00013 M, kcat 2.2 s^-1, kcat/Km(Propioin) 1.7e+04 M^-1 s^-1
Rattus norvegicus: L-xylulose reductase (EC 1.1.1.10), Dcxr (Q920P0). Source: Molecular characterization of mammalian dicarbonyl/L-xylulose reductase and its localization in kidney (PMID 11882650).
  - NADPH + 3,4-Hexanedione => NADP+ + Propioin; tissue kidney; recombinant; pH 7, 25 °C; Km(3,4-Hexanedione) 0.0001 M, kcat 56 s^-1, kcat/Km(3,4-Hexanedione) 5.6e+05 M^-1 s^-1
  - NADPH + 3,4-Hexanedione => Propioin + NADP+; tissue kidney; recombinant; pH 7, 25 °C; kcat/Km(Propioin) 2.1e+04 M^-1 s^-1, kcat 4 s^-1, Km(Propioin) 0.00019 M